One subsystem of iECBD_1354, a genome-scale metabolic model of Escherichia coli 'BL21-Gold(DE3)pLysS AG': 9 reactions and 8 genes.

reaction | equation | compartment | EC | gene rule | PMID
4 hydroxyphenylacetate 3 monooxygenase FADH2 | 4-Hydroxyphenylacetate + Flavin adenine dinucleotide reduced + O2 → 3-4-Dihydroxyphenylacetate + Flavin adenine dinucleotide oxidized + H2O | cytosol | 1.14.14.9 | ECBD_3674 | -
3 4 dihydroxyphenylacetate 2 3 dioxygenase | 3-4-Dihydroxyphenylacetate + O2 → 2-Hydroxy-5-carboxymethylmuconate-Semialdehyde + H+ | cytosol | 1.13.11.15 | ECBD_3668 | -
4 carboxy 2 hydroxymuconate 6 semialdehyde dehydrogenase | 2-Hydroxy-5-carboxymethylmuconate-Semialdehyde + H2O + Nicotinamide adenine dinucleotide → 5-Carboxymethyl-2-hydroxymuconate + 2 H+ + Nicotinamide adenine dinucleotide - reduced | cytosol | 1.1.1.312, 1.2.1.60 | ECBD_3667 | -
5 carboxymethyl 2 hydroxymuconate delta isomerase | 5-Carboxymethyl-2-hydroxymuconate → 5-Carboxy-2-oxohept-3-enedioate | cytosol | 5.3.3.10 | ECBD_3669 | -
5 carboxy 2 oxohept 3 enedioate decarboxylation | 5-Carboxy-2-oxohept-3-enedioate + H+ → 2-Hydroxyhepta-2-4-dienedioate + CO2 | cytosol | - | ECBD_3666 | -
2hh24dd hydratase | 2-Hydroxyhepta-2-4-dienedioate + H2O → 4-Hydroxy-2-ketopimelate | cytosol | - | ECBD_3670 | -
4h2kpi Lyase | 4-Hydroxy-2-ketopimelate → Pyruvate + Succinic semialdehyde | cytosol | 4.1.2.52 | ECBD_3671 | -
4 hydroxyphenylacetate 3 monooxygenase nadh | 4-Hydroxyphenylacetate + H+ + Nicotinamide adenine dinucleotide - reduced + O2 → 3-4-Dihydroxyphenylacetate + H2O + Nicotinamide adenine dinucleotide | cytosol | 1.14.14.9 | ECBD_3675 or ECBD_3674 | -
FAD reductase | Flavin adenine dinucleotide oxidized + H+ + Nicotinamide adenine dinucleotide - reduced → Flavin adenine dinucleotide reduced + Nicotinamide adenine dinucleotide | cytosol | 1.5.1.37, 1.5.1.36, 1.5.1.45 | ECBD_3675 | -

Genes: ECBD_3674, ECBD_3669, ECBD_3671, ECBD_3667, ECBD_3670, ECBD_3668, ECBD_3666, ECBD_3675

Subsystem: 4 hydroxyphenylacetate catabolism